actin-related protein 3
KEGG ortholog K18584
Symbol: ACTR3, ARP3

## Pathways
Autophagy - yeast (map04138)
Endocytosis (map04144)
IgSF CAM signaling (map04517)
Cadherin signaling (map04519)
Tight junction (map04530)
Fc gamma R-mediated phagocytosis (map04666)
Regulation of actin cytoskeleton (map04810)
Bacterial invasion of epithelial cells (map05100)
Pathogenic Escherichia coli infection (map05130)
Shigellosis (map05131)
Salmonella infection (map05132)
Yersinia infection (map05135)

## Functional classification
KEGG Orthology (KO) > Brite Hierarchies > Protein families: genetic information processing > Membrane trafficking
KEGG Orthology (KO) > Brite Hierarchies > Protein families: signaling and cellular processes > Cytoskeleton proteins
KEGG Orthology (KO) > Brite Hierarchies > Protein families: signaling and cellular processes > Exosome
Membrane trafficking > Others > Actin-binding proteins > Arp2/3 complex
Cytoskeleton proteins > Eukaryotic cytoskeleton proteins > Actin filaments / Microfilaments > Actin-binding proteins > Arp2/3 complex
Exosome > Exosomal proteins > Exosomal proteins of haemopoietic cells  (B-cell, T-cell, DC-cell, reticulocyte, and mast cell)
Exosome > Exosomal proteins > Exosomal proteins of other body fluids (saliva and urine)
Exosome > Exosomal proteins > Exosomal proteins of bladder cancer cells

## Genes in model organisms
Homo sapiens (human): ACTR3, ACTR3B, ACTR3C
Mus musculus (house mouse): Actr3b, Actr3
Drosophila melanogaster (fruit fly): Arp3
Caenorhabditis elegans (nematode): arx-1
Saccharomyces cerevisiae (budding yeast): ARP3
Arabidopsis thaliana (thale cress): DIS1
Rattus norvegicus (rat): Actr3b, Actr3
Danio rerio (zebrafish): actr3b, actr3
Schizosaccharomyces pombe (fission yeast): arp3
Oryza sativa japonica (Japanese rice): ARP3, 4344577

## Cross-references
COG: COG5277

## References
Welch MD et al. The human Arp2/3 complex is composed of evolutionarily conserved subunits and is localized to cellular regions of dynamic actin filament assembly. J Cell Biol 138:375-84 (1997) PMID:9230079
